# ZFYVE28 (zinc finger FYVE-type containing 28)

Organism: Homo sapiens
Source: PhosphoSitePlus regulatory sites

Modified sites with a known effect (1):
- K87 ubiquitylation: APRDFCVkFPEEIRH | function: ubiquitination | PMID 19460345

Protein type: Cytoskeletal; Lipid-binding
UniProt: Q9HCC9
